A human disease entry

## Genes
  KRT14 (keratin 14)

## Pathways
  Estrogen signaling pathway (hsa04915)

The disease described above: Naegeli-Franceschetti-Jadassohn syndrome
KEGG disease H00708
Category: Congenital malformation

Naegeli-Franceschetti-Jadassohn syndrome (NFJ) is a rare autosomal dominant disorder characterized by complete absence of dermatoglyphics, reticulate hyperpigmentation of the skin, palmoplantar keratoderma, and decreased sweating. Enamel defects and nail dystrophy have been observed in some patients. Decreased expression of keratin 14 in this disorder sensitizes the keratinocytes to TNF-alpha-induced apoptosis.

## Classification
  Human diseases in ICD-11 classification > 20 Developmental anomalies > Multiple developmental anomalies or syndromes > LD27  Syndromes with skin or mucosal anomalies as a major feature

## Cross-references
  ICD-11: LD27.0Y
  MeSH: C538331
  OMIM: 161000

## References
  Lugassy J et al. KRT14 haploinsufficiency results in increased susceptibility of keratinocytes to TNF-alpha-induced apoptosis and causes Naegeli-Franceschetti-Jadassohn syndrome. J Invest Dermatol 128:1517-24 (2008) doi:10.1038/sj.jid.5701187
  Lugassy J et al. Naegeli-Franceschetti-Jadassohn syndrome and dermatopathia pigmentosa reticularis: two allelic ectodermal dysplasias caused by dominant mutations in KRT14. Am J Hum Genet 79:724-30 (2006) doi:10.1086/507792
  Papini M. Natural history of the Naegeli-Franceschetti-Jadassohn syndrome. J Am Acad Dermatol 31:830 (1994) PMID:7929942
